Target: DPP3
Organism: Homo sapiens
Identifier: Q9NY33
Protein name: Dipeptidyl peptidase 3

Regulation collected from pathway and interaction resources:
- ELK1 (ETS domain-containing protein Elk-1) induces transcription of DPP3 [ExTRI, NTNU.Curated; PMID 20236318]
- ETS1 (Protein C-ets-1) induces transcription of DPP3 [ExTRI, NTNU.Curated, PAZAR, DoRothEA confidence D; PMID 20236318]
- Binding partners, no direction known: ATP5F1C [HPRD, SPIKE; PMID 16169070]; HSPA8 [HPRD, SPIKE; PMID 16169070]

Intercellular roles and location: intracellular, receptor